# WNT Signaling Pathway (SMP0077591, PW078607)

Organism: Homo sapiens
Category: Signaling

## Summary
The Wnt signaling pathway is an ancient and evolutionarily conserved pathway that regulates crucial aspects of cell fate determination, cell migration, cell polarity, neural patterning and organogenesis during embryonic development. The role of Wnt signaling in carcinogenesis has most prominently been described for colorectal cancer, but aberrant Wnt signaling is observed in many more cancer entities.The Wnts are secreted glycoproteins and comprise a large family of nineteen proteins in humans hinting to a daunting complexity of signaling regulation, function and biological output. To date major signaling branches downstream of the Fz receptor have been identified including a canonical or Wnt/β-catenin dependent pathway and the non-canonical or β-catenin-independent pathway which can be further divided into the Planar Cell Polarity and the Wnt/Ca2+ pathways, and these branches are being actively dissected at the molecular and biochemical levels.

## Proteins
Proto-oncogene FRAT1 (FRAT1, Q92837); Proto-oncogene Wnt-1 (WNT1, P04628); Wnt inhibitory factor 1 (WIF1, Q9Y5W5); Dickkopf-related protein 1 (DKK1, O94907); Segment polarity protein dishevelled homolog DVL-1 (DVL1, O14640); Casein kinase I isoform alpha (CSNK1A1, P48729); Casein kinase I isoform delta (CSNK1D, P48730); Casein kinase II subunit alpha (CSNK2A1, P68400); Protein naked cuticle homolog 1 (NKD1, Q969G9); Serine/threonine-protein phosphatase 2A catalytic subunit alpha isoform (PPP2CA, P67775); Axin-1 (AXIN1, O15169); Adenomatous polyposis coli protein (APC, P25054); Catenin beta-1 (CTNNB1, P35222); Mitogen-activated protein kinase kinase kinase 7 (MAP3K7, O43318); TGF-beta-activated kinase 1 and MAP3K7-binding protein 1 (TAB1, Q15750); Serine/threonine-protein kinase NLK (NLK, Q9UBE8); C-terminal-binding protein 1 (CTBP1, Q13363); CREB-binding protein (CREBBP, Q92793); Hepatocyte nuclear factor 1-alpha (HNF1A, P20823); Transducin-like enhancer protein 1 (TLE1, Q04724); Mothers against decapentaplegic homolog 4 (SMAD4, Q13485); Histone deacetylase 1 (HDAC1, Q13547); Myc proto-oncogene protein (MYC, P01106); G1/S-specific cyclin-D1 (CCND1, P24385); Peroxisome proliferator-activated receptor delta (PPARD, Q03181); F-box/WD repeat-containing protein 1A (BTRC, Q5W141); Glycogen synthase kinase-3 beta (GSK3B, P49841); Frizzled-10 (FZD10, Q9ULW2); Frizzled-9 (FZD9, O00144); Frizzled-8 (FZD8, Q9H461); Frizzled-7 (FZD7, O75084); Frizzled-6 (FZD6, O60353); Frizzled-5 (FZD5, Q13467); Frizzled-4 (FZD4, Q9ULV1); Frizzled-3 (FZD3, Q9NPG1); Frizzled-2 (FZD2, Q14332); Frizzled-1 (FZD1, Q9UP38)

## Compounds and other labels in the diagram
CCND1; Phosphate; Proteasome; Translocates

## References
PMID 19279717, PMID 27617575